MNXR150820: paspaline, NADPH:oxygen oxidoreductase

Reaction: paspaline + a reduced flavin + O2 = terpendole E + an oxidized flavin + H2O
Not balanced or not checked.
EC numbers: 1.14.14

The same reaction in each source database:
- MetaCyc RXN-15735 (paspaline, NADPH:oxygen oxidoreductase): paspaline + dioxygen + a reduced [NADPH-hemoprotein reductase] => terpendole E + an oxidized [NADPH-hemoprotein reductase] + H2O
